MNXR186639: reaction in the MetaNetX namespace

Reaction: C27-mycolipanoate + ACP = C27-mycolipanoyl-[mycolipanoic acid synthase] + H2O
Not balanced or not checked.
Compounds:
- C27-mycolipanoate (MNXM164622; metacycM:CPD-18583), C27H53O2, charge -1, SMILES CCCCCCCCCCCCCCCCCC[C@H](C)C[C@H](C)C[C@H](C)C(=O)[O-]
- ACP (MNXM740696; seedM:cpd11493)
- C27-mycolipanoyl-[mycolipanoic acid synthase] (MNXM164623; metacycM:C27-Mycolipanoyl-MSL3), C41H77N3O9PS*2, charge -1, SMILES [*]N[C@@H](COP(=O)([O-])OCC(C)(C)[C@@H](O)C(=O)NCCC(=O)NCCSC(=O)[C@@H](C)C[C@@H](C)C[C@@H](C)CCCCCCCCCCCCCCCCCC)C([*])=O
- H2O (WATER; mnx:WATER), H2O, charge 0, SMILES [H]O[H]
EC numbers: 3.1.2.M3

The same reaction in each source database:
- ModelSEED rxn46012: H2O + C27-Mycolipanoyl-MSL3 = H+ + ACP + 2,4,6-trimethyl-tetracosanoate
